# nicotinamidase/pyrazinamidase
KEGG ortholog K08281
Symbol: pncA
EC: 3.5.1.19, 3.5.1.-

[Reactions catalysed]
* Nicotinamide + H2O <=> Nicotinate + Ammonia (R01268)

[Pathways]
* Nicotinate and nicotinamide metabolism (map00760)
* Metabolic pathways (map01100)
* Biosynthesis of cofactors (map01240)

[Functional classification]
* Enzymes > 3. Hydrolases > 3.5  Acting on carbon-nitrogen bonds, other than peptide bonds > 3.5.1  In linear amides > 3.5.1.19  nicotinamidase

[Genes in model organisms]
* Escherichia coli K-12 MG1655: pncA
* Mycobacterium tuberculosis H37Rv: pncA
* Pseudomonas aeruginosa PAO1: PA4918

[Cross-references]
* COG: COG1335
* GO: 0008936

[References]
* Frothingham R et al. Identification, cloning, and expression of the Escherichia coli pyrazinamidase and nicotinamidase gene, pncA. Antimicrob Agents Chemother 40:1426-31 (1996) PMID:8726014
